dhps (ZFIN:ZDB-GENE-040426-2001)
Organism: Danio rerio
Type: Gene Ontology causal activity model

Annotated activities:
- dhps acts causally upstream of or within type B pancreatic cell development [PMID 26299433]
- dhps acts causally upstream of or within exocrine pancreas development [PMID 26299433]